Luteolin inhibition of receptor-mediated tumor progression.Notes: Involvement of luteolin (green) in modifying processes necessary for metastasis
Mechanism of metastasis suppression by luteolin in breast cancer. Matthew T Cook. Breast Cancer (Dove Med Press). 2018;10:89-100. PMC6003288, Figure 2

Luteolin inhibition of receptor-mediated tumor progression.Notes: Involvement of luteolin (green) in modifying processes necessary for metastasis. Notch activation results in removal of the intracellular domain of the membrane-bound Notch receptor, creating the NICD. NICD is blocked by luteolin through an undetermined mechanism. Wnt/β-catenin inhibits GSK3 activity upon activation. Luteolin blocks Wnt-induced phosphorylation of GSK3, and thus prevents GSK3 inhibition. Luteolin has been shown to inhibit RTK activities and their downstream effectors (see text for specific RTKs and associated effector responses). Possible outcomes for each receptor pathway are in the corresponding colored boxes. Intracellular proteins color-coded as protein kinases (blue), TCFs (gray), and other proteins (brown). Dashed line represents possible luteolin interaction.Abbreviations: EMT, epithelial–mesenchymal transition; JAK, Janus kinase; Lu, luteolin; NICD, notch intracellular domain; RSK, ribosomal S6 kinase; RTK, receptor tyrosine kinase; TCF, transcription factor.

Possible Homo sapiens genes, matched automatically to the figure's text: PTEN, GSK3B, FOXO3, MTOR, CTNNB1
